Abca3: innate immunity interactions
Curated in InnateDB. Organism: Mus musculus.

Complex of 3 interactors (transcriptional regulation; Abca3 dna). chromatin immunoprecipitation assay, epithelial cell of lung, lung, PMID 16998587